RHEA:65376: NNS virus cap methyltransferase

Enzyme classification: EC 2.1.1.375, NNS virus cap methyltransferase
Equation: a 5'-end (5'-triphosphoguanosine)-adenylyl-adenylyl-cytidylyl-adenosine in mRNA + 2 S-adenosyl-L-methionine = a 5'-end (N(7)-methyl 5'-triphosphoguanosine)-(2'-O-methyladenylyl)-adenylyl-cytidylyl-adenosine in mRNA + 2 S-adenosyl-L-homocysteine + H(+)
Left side:
- a 5'-end (5'-triphosphoguanosine)-adenylyl-adenylyl-cytidylyl-adenosine in mRNA: GENERIC:16797; reactive part G5'ppp5'AACA-mRNA (CHEBI:156484)
- 2 x S-adenosyl-L-methionine [S-adenosyl-L-methionine zwitterion]: CHEBI:59789; formula C15H23N6O5S, charge 1; SMILES C[S+](CC[C@H]([NH3+])C(=O)[O-])C[C@H]1O[C@@H](n2cnc3c(N)ncnc32)[C@H](O)[C@@H]1O
Right side:
- a 5'-end (N(7)-methyl 5'-triphosphoguanosine)-(2'-O-methyladenylyl)-adenylyl-cytidylyl-adenosine in mRNA: GENERIC:16798; reactive part m(7)G5'ppp5'm(2')AACA-mRNA (CHEBI:156483)
- H(+) [hydron]: CHEBI:15378; formula H, charge 1; SMILES [H+]
- 2 x S-adenosyl-L-homocysteine [S-adenosyl-L-homocysteine zwitterion]: CHEBI:57856; formula C14H20N6O5S, charge 0; SMILES Nc1ncnc2c1ncn2[C@@H]1O[C@H](CSCC[C@H]([NH3+])C(=O)[O-])[C@@H](O)[C@H]1O
Reaction SMILES (left to right): *[C@H]1[C@@H](O)[C@H](N2/C=N\C3=C2N=CN=C3N)O[C@@H]1COP(=O)([O-])O[C@H]1[C@@H](O)[C@H](N2C=C(C)C(=O)NC2=O)O[C@@H]1COP(=O)([O-])O[C@H]1[C@@H](O)[C@H](N2/C=N\C3=C2N=CN=C3N)O[C@@H]1COP(=O)([O-])O[C@H]1[C@@H](O)[C@H](N2/C=N\C3=C2N=CN=C3N)O[C@@H]1COP(=O)([O-])OP(=O)([O-])OP(=O)([O-])OC[C@H]1O[C@@H](N2C=NC3=C2N=C(N)NC3=O)[C@H](O)[C@@H]1O.C[S+](CC[C@H]([NH3+])C(=O)[O-])C[C@H]1O[C@@H](N2C=NC3=C2N=CN=C3N)[C@H](O)[C@@H]1O.C[S+](CC[C@H]([NH3+])C(=O)[O-])C[C@H]1O[C@@H](N2C=NC3=C2N=CN=C3N)[C@H](O)[C@@H]1O>>*[C@H]1[C@@H](O)[C@H](N2/C=N\C3=C2N=CN=C3N)O[C@@H]1COP(=O)([O-])O[C@H]1[C@@H](O)[C@H](N2C=C(C)C(=O)NC2=O)O[C@@H]1COP(=O)([O-])O[C@H]1[C@@H](O)[C@H](N2/C=N\C3=C2N=CN=C3N)O[C@@H]1COP(=O)([O-])O[C@H]1[C@@H](OC)[C@H](N2/C=N\C3=C2N=CN=C3N)O[C@@H]1COP(=O)([O-])OP(=O)([O-])OP(=O)([O-])OC[C@H]1O[C@@H](N2C=[N+](C)C3=C2N=C(N)NC3=O)[C@H](O)[C@@H]1O.NC1=NC=NC2=C1N=CN2[C@@H]1O[C@H](CSCC[C@H]([NH3+])C(=O)[O-])[C@@H](O)[C@H]1O.NC1=NC=NC2=C1N=CN2[C@@H]1O[C@H](CSCC[C@H]([NH3+])C(=O)[O-])[C@@H](O)[C@H]1O.[H+]
Status: approved, chemically balanced.
Comment: Multi-step reaction: RHEA:65380 and RHEA:65440

Enzymes curated in Swiss-Prot (2 proteins, 2 organisms):
- Phocine distemper virus (PDV): L, RNA-directed RNA polymerase L (P35946; by similarity)
- Rabies virus (strain China/DRV) (RABV): L, Large structural protein (Q0GBX5; by similarity)

Literature: PMID:19710136
